MAGEC1 (melanoma antigen family C, 1)
Signalling relations curated in SPIKE. Organism: Homo sapiens.

Interacts with: CTAG1B (Y2H) [PMID 17145710]; ECHDC2 (Y2H) [PMID 17145710]; H2AZ1 (Y2H) [PMID 17137291, 17145710]; RUSC2 (Y2H) [PMID 17145710]; GTF2F1 (Y2H) [PMID 17145710]; MRPL19 (Y2H) [PMID 17145710]; ATP5MG (Y2H) [PMID 17145710]